Dihydroxyfumarate <=> 2-Hydroxy-3-oxosuccinate
KEGG reaction R03128

Equation:
Dihydroxyfumarate <=> 2-Hydroxy-3-oxosuccinate

Compounds:
* Dihydroxyfumarate (C00975, C4H4O6)
* 2-Hydroxy-3-oxosuccinate (C03459, C4H4O6)

Substrate-product pairs:
* Dihydroxyfumarate / 2-Hydroxy-3-oxosuccinate (RC00854)

Pathways:
* Glyoxylate and dicarboxylate metabolism (map00630)
* Metabolic pathways (map01100)

Comment:
* non-enzymatic
